RUSC1: pathway-derived functional interactions
Reactome functional interaction network. Organism: Homo sapiens.

RUSC1 is acted on by [activation] MAP2K1.